Malathion
Apis mellifera, Comparative Toxicogenomics Database, MeSH D008294

Malathion results in increased expression of mRNA:
- DEF1, NACHRALPHA1, NACHRALPHA2 (PMID 28402838)

Malathion results in decreased expression of mRNA:
- DOME, VG (PMID 28402838)
